RHEA:67676: a 1,2-diacyl-sn-glycero-3-phospho-(1'-sn-glycerol) + a 1-acyl-sn-glycero-3-phosphocholine = 1-acyl-sn-glycero-3-phospho-(1'-sn-glycerol) + a 1,2-diacyl-sn-glycero-3-phosphocholine

Left side:
- a 1,2-diacyl-sn-glycero-3-phospho-(1'-sn-glycerol) [1,2-diacyl-sn-glycero-3-phospho-(1'-sn-glycerol)(1−)]: CHEBI:64716; formula C8H12O10PR2, charge -1; SMILES *C(=O)OC[C@H](COP(=O)([O-])OC[C@@H](O)CO)OC(*)=O
- a 1-acyl-sn-glycero-3-phosphocholine [1-O-acyl-sn-glycero-3-phosphocholine]: CHEBI:58168; formula C9H19NO7PR, charge 0; SMILES [1*]C(=O)OC[C@@H](O)COP(=O)([O-])OCC[N+](C)(C)C
Right side:
- 1-acyl-sn-glycero-3-phospho-(1'-sn-glycerol) [1-acyl-sn-glycero-3-phospho-(1'-sn-glycerol)(1−)]: CHEBI:64840; formula C7H13O9PR, charge -1; SMILES *C(=O)OC[C@@H](O)COP(=O)([O-])OC[C@@H](O)CO
- a 1,2-diacyl-sn-glycero-3-phosphocholine [1,2-diacyl-sn-glycero-3-phosphocholine]: CHEBI:57643; formula C10H18NO8PR2, charge 0; SMILES [1*]C(=O)OC[C@H](COP(=O)([O-])OCC[N+](C)(C)C)OC([2*])=O
Reaction SMILES (left to right): *C(=O)OC[C@H](COP(=O)([O-])OC[C@@H](O)CO)OC(*)=O.[1*]C(=O)OC[C@@H](O)COP(=O)([O-])OCC[N+](C)(C)C>>*C(=O)OC[C@@H](O)COP(=O)([O-])OC[C@@H](O)CO.[1*]C(=O)OC[C@]([H])(COP(=O)([O-])OCC[N+](C)(C)C)OC([2*])=O
Status: approved, chemically balanced.
General form of 2 reaction(s):
- 1-hexadecanoyl-2-(9Z,12Z-octadecadienoyl)-sn-glycero-3-phospho-(1'-sn-glycerol) + 1-hexadecanoyl-sn-glycero-3-phosphocholine = 1-hexadecanoyl-sn-glycero-3-phospho-(1'-sn-glycerol) + 1-hexadecanoyl-2-(9Z,12Z-octadecadienoyl)-sn-glycero-3-phosphocholine (RHEA:43828)
- 1-nonadecanoyl-sn-glycero-3-phosphocholine + 1,2-di-(9Z-octadecenoyl)-sn-glycero-3-phospho-(1'-sn-glycerol) = 1-nonadecanoyl-2-(9Z-octadecenoyl)-sn-glycero-3-phosphocholine + 1-(9Z-octadecenoyl)-sn-glycero-3-phospho-(1'-sn-glycerol) (RHEA:67516)

Enzymes curated in Swiss-Prot (1 proteins, 1 organisms):
- Drosophila melanogaster (Fruit fly): Taz, Tafazzin (Q9V6G5; physiological direction left-to-right and right-to-left; experimental; PMID:19416660, PMID:22941046)

Literature: PMID:22941046, PMID:19416660
